NFKB1-NFKB2-REL-RELA-RELB complex
Homo sapiens, CORUM

Functions: regulation of DNA-templated transcription; regulation of RNA biosynthetic process
Cell line: Jurkat cells; MT2 cells; H-RS cells
Purification: electrophoretic mobility shift assay
Reference: PMID 15782119

Subunits (5):
- NFKB2 (nuclear factor kappa B subunit 2): Nuclear factor NF-kappa-B p100 subunit
- REL (REL proto-oncogene, NF-kB subunit): Proto-oncogene c-Rel
- RELA (RELA proto-oncogene, NF-kB subunit): Transcription factor p65
- RELB (RELB proto-oncogene, NF-kB subunit): Transcription factor RelB
- NFKB1 (nuclear factor kappa B subunit 1): Nuclear factor NF-kappa-B p105 subunit
